Glycan: (Gal)1 (GlcNAc)5 (Man)5
KEGG glycan G00352

Properties:
* Mass: 2006.8
* Composition: (Gal)1 (GlcNAc)5 (Man)5
